MNXR196421: protodeoxyviolaceinate,NADPH:O2 oxidoreductase

Reaction: deoxyviolaceinate + NADP(+) + H2O = H(+) + O2 + NADPH + protodeoxyviolaceinate
Mass and charge balanced.
Compounds:
- deoxyviolaceinate (MNXM1372603; chebi:90910), C21H14N3O3, charge -1, SMILES O=C([O-])C1=C(C2=C(O)NC3=C2C=CC=C3)C=C(C2=CNC3=C2C=CC=C3)N1
- NADP(+) (MNXM5; chebi:58349), C21H25N7O17P3, charge -3, SMILES NC(=O)C1=CC=C[N+]([C@@H]2O[C@H](COP(=O)([O-])OP(=O)([O-])OC[C@H]3O[C@@H](N4C=NC5=C4N=CN=C5N)[C@H](OP(=O)([O-])[O-])[C@@H]3O)[C@@H](O)[C@H]2O)=C1
- H2O (WATER; mnx:WATER), H2O, charge 0, SMILES [H]O[H]
- H(+) (MNXM1; mnx:PROTON), H, charge 1, SMILES [H+]
- O2 (MNXM735438; chebi:15379), O2, charge 0, SMILES O=O
- NADPH (MNXM738702; chebi:57783), C21H26N7O17P3, charge -4, SMILES NC(=O)C1=CN([C@@H]2O[C@H](COP(=O)([O-])OP(=O)([O-])OC[C@H]3O[C@@H](N4C=NC5=C4N=CN=C5N)[C@H](OP(=O)([O-])[O-])[C@@H]3O)[C@@H](O)[C@H]2O)C=CC1
- protodeoxyviolaceinate (MNXM97268; chebi:90907), C21H14N3O2, charge -1, SMILES O=C([O-])C1=C(C2=CNC3=C2C=CC=C3)C=C(C2=CNC3=C2C=CC=C3)N1
EC numbers: 1.14.13.224 (violacein synthase)

The same reaction in each source database:
- KEGG R11132 (protodeoxyviolaceinate,NADPH:O2 oxidoreductase): Protodeoxyviolaceinic acid + Oxygen + NADPH + H+ <=> Deoxyviolaceinic acid + NADP+ + H2O
- Rhea 49116: protodeoxyviolaceinate + NADPH + O2 + H(+) = deoxyviolaceinate + NADP(+) + H2O
